Oxidative phosphorylation in Homo sapiens (part 3 of 3)
Subsystem of Recon 2, a genome-scale metabolic model of Homo sapiens, version 2.04. It holds 10 reactions and 101 genes.

9. ubiquinol-6 cytochrome c reductase, Complex III (CYOR_u10m)
   2 H+ [mitochondrion] + 2 Ferricytochrome c [mitochondrion] + Ubiquinol-10 [mitochondrion] → 4 H+ [cytosol] + ubiquinone-10 [mitochondrion] + 2 Ferrocytochrome C [mitochondrion]
   Genes: (UQCRC1) and (UQCRH) and (MT-CYB) and (UQCR10) and (UQCR11) and (UQCRC2) and (UQCRFS1) and (CYC1) and (UQCRQ) and (UQCRB) or (UQCRC1) and (UQCRH) and (MT-CYB) and (UQCR10) and (UQCR11) and (UQCRC2) and (CYC1) and (UQCRFS1) and (UQCRQ) and (UQCRB)
   Evidence: PMID 10453733, 11047755
   Note: INVALID ECO TERM: IFH

10. cytochrome c oxidase, mitochondrial Complex IV (CYOOm3)
   7.92 H+ [mitochondrion] + O2 [mitochondrion] + 4 Ferrocytochrome C [mitochondrion] → 1.96 H2O [mitochondrion] + 4 H+ [cytosol] + 4 Ferricytochrome c [mitochondrion] + 0.02 superoxide [mitochondrion]
   Genes: (COX8A) and (COX7A2) and (COX5B) and (COX4I1) and (COX8C) and (COX7A2L) and (COX7C) and (MT-CO1) and (COX7B) and (COX6A2) and (COX6C) and (MT-CO2) and (COX5A) and (COX6B2) and (MT-CO3) and (COX7B2) and (COX7A1) and (COX6B1) and (COX4I2) and (COX6A1)
   Evidence: PMID 10869362, 12241082
   Note: TV, 2% O2 lost in O2-